Pathway figure: Comprehensive MicroRNA Expression Profile Related to Hypoxia Adaptation in the Tibetan Pig
Paper: A Comprehensive MicroRNA Expression Profile Related to Hypoxia Adaptation in the Tibetan Pig. Bo Zhang, et al. PLoS One. 2015;10(11):e0143260. PMC4646468, F4
Automatic matches of the figure's words to Homo sapiens gene names (unchecked): MT-CO2, CDC42, MAPKAPK2, SRC, CASP9, BAD

Caption: Red boxes represent the target genes of miRNAs.
